Candidate Homo sapiens genes, from OCR of the figure and alias matching: NCF4, RASA1, PIK3R5, MAPK1, SLC2A4RG, MAPK3, NCF2, NCF1, PIK3R6, PIK3R4, IRF6, TNF, PIK3CG, PIK3CB, RAC1, PIK3CA, PIK3CD, PIK3R3, TLR4

Caption: Schematic Rac1 signalling pathway leading to cardiomyocyte TNF-α expression and cardiac dysfunction during LPS stimulation. LPS activates Rac1 via TLR4/PI3K/PtdIns(3,4,5)P3/GEF signalling. Activation of Rac1 activates NADPH oxidase leading to production of O2−, phosphorylation of ERK1/2 MAPK, and expression of TNF-α. Increased myocardial TNF-α production results in cardiac dysfunction during endotoxemia. TLR4: toll-like receptor 4; GEF: guanine nucleotide exchange factor; GAP: GTPase-activating proteins.
Paper: Rac1 activation induces tumour necrosis factor-α expression and cardiac dysfunction in endotoxemia. Ting Zhang, et al. J Cell Mol Med. 2011 May;15(5):1109-1121. PMC3822624, fig 9
Pathway figure: Schematic Rac1 signalling pathway leading to cardiomyocyte TNFA expression and cardiac dysfunction during LPS stimulation
